V1-20: pathway-derived functional interactions
Reactome functional interaction network. Organism: Homo sapiens.

- V1-20 acts on [catalysis, same complex, shared input] VAV1, VAV2, VAV3.
- V1-20 acts on [catalysis] BTK, C2, C4A, C4B, GAB2, GRAP2, GRB2, ITK, LAT, LAT2, LCP2, PRKCQ, RAC1, SHC1, SOS1, TEC.
- V1-20 acts on and is acted on by [activation, catalysis, same complex, shared input] C1QA, C1QB, C1QC.
- V1-20 acts on and is acted on by [catalysis, same complex, shared input] CD247, CD3G, FCGR1A, FCGR2A, FCGR3A, IGHG1, IGHG2, IGHG3, IGHG4, IGHV, IGHV1-2, IGHV1-46, IGHV1-69, IGHV2-5, IGHV2-70, IGHV3-11, IGHV3-13, IGHV3-23, IGHV3-30, IGHV3-33, IGHV3-48, IGHV3-53, IGHV3-7, IGHV3-9, IGHV4-34, IGHV4-39, IGHV4-59, IGHV7-81, IGLC1, IGLC2, IGLC3, IGLC6, IGLC7, PLCG1, PLCG2, SYK.
- V1-20 acts on and is acted on by [catalysis, shared input] IGKC, IGKV1-12, IGKV1-16, IGKV1-17, IGKV1-33, IGKV1-39, IGKV1-5, IGKV1D-12, IGKV1D-16, IGKV2-29, IGKV2-30, IGKV2D-28, IGKV2D-30, IGKV2D-40, IGKV3-11, IGKV3-15, IGKV3-20, IGKV3D-20, IGKV4-1, IGKV5-2, IGLV, IGLV1-40, IGLV1-44, IGLV1-47, IGLV1-51, IGLV2-11, IGLV2-14, IGLV2-23, IGLV2-8, IGLV3-1, IGLV3-19, IGLV3-21, IGLV3-25, IGLV3-27, IGLV6-57, IGLV7-43, V1-11, V1-13, V1-16, V1-3, V1-5, V1-7, V1-9, V2-11, V2-15, V2-17, V2-19, V2-8, V3-2, V3-3, V3-4, V4-1, V4-2, V4-6, V5-1, V5-4, V5-6.
- V1-20 is acted on by [activation] CRP.
- V1-20 is acted on by [catalysis, same complex] LYN.
- V1-20 is acted on by [catalysis] FGR, FYN, HCK, SRC, YES1.
- V1-20 is functionally linked, without direction, to [same complex, shared input] CRK, DOCK1, ELMO1, ELMO2, FCAMR, FCER1A, FCER1G, FCGR2B, MS4A2, PIK3CA, PIK3CB, PIK3R1, PIK3R2, SERPING1.
- V1-20 is functionally linked, without direction, to [same complex] AMBP, C1R, C1S, IGHA1, IGHA2, IGHE, JCHAIN.
- V1-20 is functionally linked, without direction, to [shared input] ACTR2, ACTR3, ARPC1A, ARPC1B, ARPC2, ARPC3, ARPC4, ARPC5, MYH2, MYO1C.